MNXR144072: UDP-glucose:afzelin 7-O-glucosyltransferase

Reaction: UDP + Kaempferol 3-O-rhamnoside-7-O-glucoside = UDP-alpha-D-glucose + kaempferol 3-O-alpha-L-rhamnoside
Mass and charge balanced.
EC numbers: 2.4.1; 2.4.1.-

The same reaction in each source database:
- KEGG R12047 (UDP-glucose:afzelin 7-O-glucosyltransferase): Afzelin + UDP-glucose <=> Kaempferol 3-O-rhamnoside-7-O-glucoside + UDP
- MetaCyc RXN-8266: UDP-alpha-D-glucose + kaempferol-3-O-alpha-L-rhamnopyranoside => kaempferol 7-O-beta-D-glucoside-3-O-alpha-L-rhamnoside + UDP
- ModelSEED rxn24731 (RXN-8266.c): H+ + kaempferol-3-O-rhamnopyranoside + UDP-GLUCOSE = UDP + kaempferol 3-O-rhamnoside-7-O-glucoside
- ModelSEED rxn24732 (RXN-8266.c.metaexp.CPD-12575): UDP-glucose + H+ + kaempferol-3-O-rhamnopyranoside = UDP + kaempferol 3-O-rhamnoside-7-O-glucoside
